MNXR172916: trans-aconitate 3-methyltransferase

Reaction: S-adenosyl-L-homocysteine (MNXM1102167) + Unknown (MNXM1104963) = (S)-S-adenosyl-L-methionine (MNXM1363766) + oxaloacetate (MNXM46)
Not balanced or not checked.
EC numbers: 2.1.1.145 (trans-aconitate 3-methyltransferase)

The same reaction in each source database:
- SABIO-RK 15143: S-Adenosyl-L-methionine + Oxaloacetate = Unknown + S-Adenosyl-L-homocysteine
